MNXR97110: DAGK HP

Reaction: ATP (MNXM3) + 1,2-Diacylglycerol Hp specific (MNXM9526) = ADP (MNXM40333) + Phosphatidic acid Hp specific (MNXM7646)
Not balanced or not checked.
Compounds:
- ATP (MNXM3; chebi:30616), C10H12N5O13P3, charge -4, SMILES NC1=NC=NC2=C1N=CN2[C@@H]1O[C@H](COP(=O)([O-])OP(=O)([O-])OP(=O)([O-])[O-])[C@@H](O)[C@H]1O
- 1,2-Diacylglycerol Hp specific (MNXM9526; biggM:12dgr_HP)
- ADP (MNXM40333; chebi:456216), C10H12N5O10P2, charge -3, SMILES NC1=NC=NC2=C1N=CN2[C@@H]1O[C@H](COP(=O)([O-])OP(=O)([O-])[O-])[C@@H](O)[C@H]1O
- Phosphatidic acid Hp specific (MNXM7646; biggM:pa_Hp)

The same reaction in each source database:
- BiGG DAGK_HP (DAGK HP): ADP C10H12N5O10P2 + H+ + Phosphatidic acid Hp specific = ATP C10H12N5O13P3 + 1,2-Diacylglycerol Hp specific
